Subunit: ATG5
Organism: Homo sapiens

Complexes listed under this subunit:
- ATG7, ATG5 [KEGG-MEDICUS]
- TECPR1, ATG5 [PDB; PDB:4tq1]